Secretogranin-2 (gene SCG2, UniProt P13521, HMDBP07991, locus 2q35-q36); also called Chromogranin-C, SN, Secretogranin II, Secretoneurin, SgII

Organism: Homo sapiens
Location: Secreted
General function: Involved in chemoattractant activity
Specific function: Secretogranin-2 is a neuroendocrine secretory granule protein, which is the precursor for biologically active peptides
Domains: Granin (PF01271)

Associated metabolites:
Calcium

References:
PMID 14702039, PMID 15815621, PMID 15489334, PMID 16807684, PMID 2745426, PMID 9654353